Reaction catalysed:
- D-erythro-1-(imidazol-4-yl)glycerol 3-phosphate = 3-(imidazol-4-yl)-2-oxopropyl phosphate + H2O
Rhea reactions: D-erythro-1-(imidazol-4-yl)glycerol 3-phosphate = 3-(imidazol-4-yl)-2-oxopropyl phosphate + H2O (RHEA:11040)
Cofactors recorded on its proteins: Mg(2+) (64), Zn(2+) (46), Mn(2+) (10)
Pathways recorded on its proteins:
- Amino-acid biosynthesis; L-histidine biosynthesis; L-histidine from 5-phospho-alpha-D-ribose 1-diphosphate (622)

- Methanobrevibacter smithii (strain ATCC 35061 / DSM 861 / OCM 144 / PS): hisB (A5UMI3)
- Methanocaldococcus jannaschii (strain ATCC 43067 / DSM 2661 / JAL-1 / JCM 10045 / NBRC 100440) (Methanococcus jannaschii): hisB (Q58109)
- Methanocella arvoryzae (strain DSM 22066 / NBRC 105507 / MRE50): hisB (Q0W0J2)
- Methanococcoides burtonii (strain DSM 6242 / NBRC 107633 / OCM 468 / ACE-M): hisB (Q12WC5)
- Methanococcus aeolicus (strain ATCC BAA-1280 / DSM 17508 / OCM 812 / Nankai-3): hisB (A6UTB1)
- Methanococcus maripaludis (strain C5 / ATCC BAA-1333): hisB (A4FYS8)
- Methanococcus maripaludis (strain C6 / ATCC BAA-1332): hisB (A9A756)
- Methanococcus maripaludis (strain C7 / ATCC BAA-1331): hisB (A6VJJ9)
- Methanococcus maripaludis (strain DSM 14266 / JCM 13030 / NBRC 101832 / S2 / LL): hisB (P60888)
- Methanococcus vannielii (strain ATCC 35089 / DSM 1224 / JCM 13029 / OCM 148 / SB): hisB (A6UN45)
- Methanoculleus marisnigri (strain ATCC 35101 / DSM 1498 / JR1): hisB (A3CTR8)
- Methanopyrus kandleri (strain AV19 / DSM 6324 / JCM 9639 / NBRC 100938): hisB (P58879)
- Methanoregula boonei (strain DSM 21154 / JCM 14090 / 6A8): hisB (A7I774)
- Methanosarcina acetivorans (strain ATCC 35395 / DSM 2834 / JCM 12185 / C2A): hisB (P58878)
- Methanosarcina barkeri (strain Fusaro / DSM 804): hisB (Q46CW9)
- Methanosarcina mazei (strain ATCC BAA-159 / DSM 3647 / Goe1 / Go1 / JCM 11833 / OCM 88) (Methanosarcina frisia): hisB (Q8PWS1)
- Methanosphaera stadtmanae (strain ATCC 43021 / DSM 3091 / JCM 11832 / MCB-3): hisB (Q2NHQ1)
- Methanosphaerula palustris (strain ATCC BAA-1556 / DSM 19958 / E1-9c): hisB (B8GJY3)
- Methanospirillum hungatei JF-1 (strain ATCC 27890 / DSM 864 / NBRC 100397 / JF-1): hisB (Q2FN13)
- Methanothermobacter thermautotrophicus (strain ATCC 29096 / DSM 1053 / JCM 10044 / NBRC 100330 / Delta H) (Methanobacterium thermoautotrophicum): hisB (Q50504)
- Methylibium petroleiphilum (strain ATCC BAA-1232 / LMG 22953 / PM1): hisB (A2SE06)
- Methylobacillus flagellatus (strain ATCC 51484 / DSM 6875 / VKM B-1610 / KT): hisB (Q1H4R5)
- Methylobacterium radiotolerans (strain ATCC 27329 / DSM 1819 / JCM 2831 / NBRC 15690 / NCIMB 10815 / 0-1): hisB (B1LU98)
- Methylocella silvestris (strain DSM 15510 / CIP 108128 / LMG 27833 / NCIMB 13906 / BL2): hisB (B8EM89)
- Methylococcus capsulatus (strain ATCC 33009 / NCIMB 11132 / Bath): hisB (Q603K0)
- Methylorubrum extorquens (strain CM4 / NCIMB 13688) (Methylobacterium extorquens): hisB (B7KPM4)
- Methylorubrum extorquens (strain PA1) (Methylobacterium extorquens): hisB (A9W5T6)
- Methylorubrum populi (strain ATCC BAA-705 / NCIMB 13946 / BJ001) (Methylobacterium populi): hisB (B1ZAD1)
- Microcystis aeruginosa (strain NIES-843 / IAM M-2473): hisB (B0JJ52)
- Moorella thermoacetica (strain ATCC 39073 / JCM 9320): hisB (Q2RGV9)
- Mycobacterium avium (strain 104): hisB (A0QHI0)
- Mycobacterium bovis (strain ATCC BAA-935 / AF2122/97): hisB (P64369)
- Mycobacterium bovis (strain BCG / Pasteur 1173P2): hisB (A1KJ17)
- Mycobacterium bovis (strain BCG / Tokyo 172 / ATCC 35737 / TMC 1019): hisB (C1ANM3)
- Mycobacterium leprae (strain Br4923): hisB (B8ZRB1)
- Mycobacterium leprae (strain TN): hisB (Q9X7B9)
- Mycobacterium marinum (strain ATCC BAA-535 / M): hisB (B2HQA4)
- Mycobacterium sp. (strain JLS): hisB (A3Q129)
- Mycobacterium sp. (strain KMS): hisB (A1UHK6)
- Mycobacterium sp. (strain MCS): hisB (Q1B7G6)
- Mycobacterium tuberculosis (strain ATCC 25177 / H37Ra): hisB (A5U2V7)
- Mycobacterium tuberculosis (strain ATCC 25618 / H37Rv): hisB (P9WML9)
- Mycobacterium tuberculosis (strain CDC 1551 / Oshkosh): hisB (P9WML8)
- Mycobacterium ulcerans (strain Agy99): hisB (A0PP16)
- Mycolicibacterium gilvum (strain PYR-GCK) (Mycobacterium gilvum (strain PYR-GCK)): hisB (A4T9M6)
- Mycolicibacterium paratuberculosis (strain ATCC BAA-968 / K-10) (Mycobacterium paratuberculosis): hisB (P60886)
- Mycolicibacterium smegmatis (strain ATCC 700084 / mc(2)155) (Mycobacterium smegmatis): hisB (A0QX83)
- Mycolicibacterium vanbaalenii (strain DSM 7251 / JCM 13017 / BCRC 16820 / KCTC 9966 / NRRL B-24157 / PYR-1) (Mycobacterium vanbaalenii): hisB (A1T8W3)
- Natronomonas pharaonis (strain ATCC 35678 / DSM 2160 / CIP 103997 / JCM 8858 / NBRC 14720 / NCIMB 2260 / Gabara) (Halobacterium pharaonis): hisB (Q3IRM3)
- Nautilia profundicola (strain ATCC BAA-1463 / DSM 18972 / AmH): hisB (B9LAD4)
- Neisseria gonorrhoeae (strain ATCC 700825 / FA 1090): hisB (Q5F7D6)
- Neisseria meningitidis serogroup A / serotype 4A (strain DSM 15465 / Z2491): hisB (P64370)
- Neisseria meningitidis serogroup B (strain ATCC BAA-335 / MC58): hisB (P64371)
- Neisseria meningitidis serogroup C (strain 053442): hisB (A9M186)
- Neisseria meningitidis serogroup C / serotype 2a (strain ATCC 700532 / DSM 15464 / FAM18): hisB (A1KV07)
- Neurospora crassa (strain ATCC 24698 / 74-OR23-1A / CBS 708.71 / DSM 1257 / FGSC 987): 65E11.030 (Q9HEG3)
- Nitratidesulfovibrio vulgaris (strain ATCC 29579 / DSM 644 / CCUG 34227 / NCIMB 8303 / VKM B-1760 / Hildenborough) (Desulfovibrio vulgaris): hisB (P61659)
- Nitratidesulfovibrio vulgaris (strain DP4) (Desulfovibrio vulgaris): hisB (A1VEV3)
- Nitratidesulfovibrio vulgaris (strain DSM 19637 / Miyazaki F) (Desulfovibrio vulgaris): hisB (B8DNB6)
- Nitratiruptor sp. (strain SB155-2): hisB (A6Q330)
- Nitrobacter hamburgensis (strain DSM 10229 / NCIMB 13809 / X14): hisB (Q1QRX4)
- Nitrobacter winogradskyi (strain ATCC 25391 / DSM 10237 / CIP 104748 / NCIMB 11846 / Nb-255): hisB (Q3SWE7)
- Nitrosococcus oceani (strain ATCC 19707 / BCRC 17464 / JCM 30415 / NCIMB 11848 / C-107): hisB (Q3J6Q4)
- Nitrosomonas europaea (strain ATCC 19718 / CIP 103999 / KCTC 2705 / NBRC 14298): hisB (Q82WM4)
- Nitrosomonas eutropha (strain DSM 101675 / C91 / Nm57): hisB (Q0AEU4)
- Nitrosospira multiformis (strain ATCC 25196 / NCIMB 11849 / C 71): hisB (Q2YAU7)
- Nocardia farcinica (strain IFM 10152): hisB (Q5YYP8)
- Nocardioides sp. (strain ATCC BAA-499 / JS614): hisB (A1SL60)
- Nostoc sp. (strain PCC 7120 / SAG 25.82 / UTEX 2576): hisB (Q05068)
- Novosphingobium aromaticivorans (strain ATCC 700278 / DSM 12444 / CCUG 56034 / CIP 105152 / NBRC 16084 / F199): hisB (Q2G9M2)
- Oceanobacillus iheyensis (strain DSM 14371 / CIP 107618 / JCM 11309 / KCTC 3954 / HTE831): hisB (Q8ESR9)
- Oleidesulfovibrio alaskensis (strain ATCC BAA-1058 / DSM 17464 / G20) (Desulfovibrio alaskensis): hisB (Q311Y0)
- Paenarthrobacter aurescens (strain TC1): hisB (A1R559)
- Paraburkholderia phymatum (strain DSM 17167 / CIP 108236 / LMG 21445 / STM815) (Burkholderia phymatum): hisB (B2JHY3)
- Paraburkholderia phytofirmans (strain DSM 17436 / LMG 22146 / PsJN) (Burkholderia phytofirmans): hisB (B2SZ63)
- Paraburkholderia xenovorans (strain LB400): hisB (Q13TQ6)
- Paracidovorax citrulli (strain AAC00-1) (Acidovorax citrulli): hisB (A1TKZ1)
- Paracoccus denitrificans (strain Pd 1222): hisB (A1B384)
- Parafrankia sp. (strain EAN1pec): hisB (A8LGQ5)
- Paramagnetospirillum magneticum (strain ATCC 700264 / AMB-1) (Magnetospirillum magneticum): hisB (Q2VYI7)
- Parasynechococcus marenigrum (strain WH8102): hisB (Q7U9M8)
- Parvibaculum lavamentivorans (strain DS-1 / DSM 13023 / NCIMB 13966): hisB (A7HSH4)
- Pasteurella multocida (strain Pm70): hisB (P57920)
- Pectobacterium atrosepticum (strain SCRI 1043 / ATCC BAA-672) (Erwinia carotovora subsp. atroseptica): hisB (Q6D409)
- Pelagibacter ubique (strain HTCC1062): hisB (Q4FNT4)
- Pelobacter propionicus (strain DSM 2379 / NBRC 103807 / OttBd1): hisB (A1ATG7)
- Pelodictyon phaeoclathratiforme (strain DSM 5477 / BU-1): hisB (B4SD35)
- Pelotomaculum thermopropionicum (strain DSM 13744 / JCM 10971 / SI): hisB (A5CZ77)
- Persephonella marina (strain DSM 14350 / EX-H1): hisB (C0QUG8)
- Phaffia rhodozyma (Yeast) (Xanthophyllomyces dendrorhous): HIS3 (O94153)
- Phenylobacterium zucineum (strain HLK1): hisB (B4RBJ4)
- Photobacterium profundum (strain SS9): hisB (P62455)
- Photorhabdus laumondii subsp. laumondii (strain DSM 15139 / CIP 105565 / TT01) (Photorhabdus luminescens subsp. laumondii): hisB (Q7N6I2)
- Phytophthora nicotianae (Potato buckeye rot agent) (Phytophthora parasitica): HIS3 (P28624)
- Pisum sativum (Garden pea) (Lathyrus oleraceus): HIS3 (Q43072)
- Polaromonas naphthalenivorans (strain CJ2): hisB (A1VK39)
- Polaromonas sp. (strain JS666 / ATCC BAA-500): hisB (Q12FD0)
- Polynucleobacter asymbioticus (strain DSM 18221 / CIP 109841 / QLW-P1DMWA-1) (Polynucleobacter necessarius subsp. asymbioticus): hisB (A4SV17)
- Polynucleobacter necessarius subsp. necessarius (strain STIR1): hisB (B1XSV0)
- Prochlorococcus marinus (strain AS9601): hisB (A2BP81)
- Prochlorococcus marinus (strain MIT 9211): hisB (A9BDS9)
- Prochlorococcus marinus (strain MIT 9215): hisB (A8G2U2)
- Prochlorococcus marinus (strain MIT 9301): hisB (A3PB03)
- Prochlorococcus marinus (strain MIT 9303): hisB (A2CCN3)
- Prochlorococcus marinus (strain MIT 9312): hisB (Q31CQ1)
- Prochlorococcus marinus (strain MIT 9313): hisB (Q7V4R6)
- Prochlorococcus marinus (strain MIT 9515): hisB (A2BUR2)
- Prochlorococcus marinus (strain NATL1A): hisB (A2C0B5)
- Prochlorococcus marinus (strain NATL2A): hisB (Q46H93)
- Prochlorococcus marinus (strain SARG / CCMP1375 / SS120): hisB (Q7VDQ5)
- Prochlorococcus marinus subsp. pastoris (strain CCMP1986 / NIES-2087 / MED4): hisB (Q7V314)
- Prosthecochloris aestuarii (strain DSM 271 / SK 413): hisB (B4S729)
- Pseudarthrobacter chlorophenolicus (strain ATCC 700700 / DSM 12829 / CIP 107037 / JCM 12360 / KCTC 9906 / NCIMB 13794 / A6) (Arthrobacter chlorophenolicus): hisB (B8HGA0)
- Pseudoalteromonas atlantica (strain T6c / ATCC BAA-1087): hisB (Q15RU7)
- Pseudomonas aeruginosa (strain ATCC 15692 / DSM 22644 / CIP 104116 / JCM 14847 / LMG 12228 / 1C / PRS 101 / PAO1): hisB (Q9HU41)
- Pseudomonas aeruginosa (strain LESB58): hisB (B7V3N7)
- Pseudomonas aeruginosa (strain UCBPP-PA14): hisB (Q02EM2)
- Pseudomonas entomophila (strain DSM 28517 / CCUG 61470 / CECT 7985 / L48): hisB (Q1I3G4)
- Pseudomonas fluorescens (strain ATCC BAA-477 / NRRL B-23932 / Pf-5): hisB (Q4KJS8)
- Pseudomonas fluorescens (strain Pf0-1): hisB (Q3KJI9)
- Pseudomonas fluorescens (strain SBW25): hisB (C3K6U9)
- Pseudomonas paraeruginosa (strain DSM 24068 / PA7) (Pseudomonas aeruginosa (strain PA7)): hisB (A6VDR3)
- Pseudomonas putida (strain ATCC 47054 / DSM 6125 / CFBP 8728 / NCIMB 11950 / KT2440): hisB (Q88R45)
- Pseudomonas putida (strain ATCC 700007 / DSM 6899 / JCM 31910 / BCRC 17059 / LMG 24140 / F1): hisB (A5VX72)
- Pseudomonas putida (strain GB-1): hisB (B0KI41)
- Pseudomonas putida (strain W619): hisB (B1JED5)
- Pseudomonas savastanoi pv. phaseolicola (strain 1448A / Race 6) (Pseudomonas syringae pv. phaseolicola (strain 1448A / Race 6)): hisB (Q48C77)
- Pseudomonas syringae pv. syringae (strain B728a): hisB (Q4ZLP8)
- Pseudomonas syringae pv. tomato (strain ATCC BAA-871 / DC3000): hisB (Q87UG0)
- Psychrobacter sp. (strain PRwf-1): hisB (A5WBH9)
- Pyricularia oryzae (strain 70-15 / ATCC MYA-4617 / FGSC 8958) (Rice blast fungus) (Magnaporthe oryzae): PTH3 (O42621)
- Pyrobaculum aerophilum (strain ATCC 51768 / DSM 7523 / JCM 9630 / CIP 104966 / NBRC 100827 / IM2): hisB (Q8ZY15)
- Pyrobaculum arsenaticum (strain DSM 13514 / JCM 11321 / PZ6): hisB (A4WHB8)
- Pyrobaculum calidifontis (strain DSM 21063 / JCM 11548 / VA1): hisB (A3MSG0)
- Pyrococcus furiosus (strain ATCC 43587 / DSM 3638 / JCM 8422 / Vc1): hisB (P58880)
- Ralstonia nicotianae (strain ATCC BAA-1114 / GMI1000) (Ralstonia solanacearum): hisB (Q8XV81)
- Ralstonia pickettii (strain 12J): hisB (B2UEE9)
- Renibacterium salmoninarum (strain ATCC 33209 / DSM 20767 / JCM 11484 / NBRC 15589 / NCIMB 2235): hisB (A9WQ57)
- Rhizobium etli (strain ATCC 51251 / DSM 11541 / JCM 21823 / NBRC 15573 / CFN 42): hisB (Q2KE56)
- Rhizobium etli (strain CIAT 652): hisB (B3PWI5)
- Rhizobium johnstonii (strain DSM 114642 / LMG 32736 / 3841) (Rhizobium leguminosarum bv. viciae): hisB (Q1MNB6)
- Rhizobium leguminosarum bv. trifolii (strain WSM2304): hisB (B5ZV97)
- Rhizobium meliloti (strain 1021) (Ensifer meliloti) (Sinorhizobium meliloti): hisB (Q92TB0)
- Rhizorhabdus wittichii (strain DSM 6014 / CCUG 31198 / JCM 15750 / NBRC 105917 / EY 4224 / RW1) (Sphingomonas wittichii): hisB (A5V9V7)
- Rhodococcus erythropolis (strain PR4 / NBRC 100887): hisB (C1A0M3)
- Rhodococcus jostii (strain RHA1): hisB (Q0SHY0)
- Rhodococcus opacus (strain B4): hisB (C1ATZ4)
- Rhodopirellula baltica (strain DSM 10527 / NCIMB 13988 / SH1): hisB (Q7UNC2)
- Rhodopseudomonas palustris (strain ATCC BAA-98 / CGA009): hisB (P60887)
- Rhodopseudomonas palustris (strain BisA53): hisB (Q07UQ5)
- Rhodopseudomonas palustris (strain BisB18): hisB (Q21CK7)
- Rhodopseudomonas palustris (strain BisB5): hisB (Q13E36)
- Rhodopseudomonas palustris (strain HaA2): hisB (Q2J344)
- Rhodopseudomonas palustris (strain TIE-1): hisB (B3Q8C2)
- Rhodospirillum rubrum (strain ATCC 11170 / ATH 1.1.1 / DSM 467 / LMG 4362 / NCIMB 8255 / S1): hisB (Q2RNA4)
- Roseiflexus castenholzii (strain DSM 13941 / HLO8): hisB (A7NQZ5)
- Roseiflexus sp. (strain RS-1): hisB (A5USC4)
- Roseobacter denitrificans (strain ATCC 33942 / OCh 114) (Erythrobacter sp. (strain OCh 114)) (Roseobacter denitrificans): hisB (Q162Q6)
- Rubrobacter xylanophilus (strain DSM 9941 / JCM 11954 / NBRC 16129 / PRD-1): hisB (Q1AX09)
- Ruegeria pomeroyi (strain ATCC 700808 / DSM 15171 / DSS-3) (Silicibacter pomeroyi): hisB (Q5LU92)
- Ruegeria sp. (strain TM1040) (Silicibacter sp.): hisB (Q1GF01)
- Ruminiclostridium cellulolyticum (strain ATCC 35319 / DSM 5812 / JCM 6584 / H10) (Clostridium cellulolyticum): hisB (B8I5V2)
- Saccharolobus islandicus (strain L.S.2.15 / Lassen #1) (Sulfolobus islandicus): hisB (C3MQI6)
- Saccharolobus islandicus (strain M.14.25 / Kamchatka #1) (Sulfolobus islandicus): hisB (C3MW64)
- Saccharolobus islandicus (strain M.16.27) (Sulfolobus islandicus): hisB (C3N6A7)
- Saccharolobus islandicus (strain M.16.4 / Kamchatka #3) (Sulfolobus islandicus): hisB (C4KHS1)
- Saccharolobus islandicus (strain Y.G.57.14 / Yellowstone #1) (Sulfolobus islandicus): hisB (C3NER4)
- Saccharolobus islandicus (strain Y.N.15.51 / Yellowstone #2) (Sulfolobus islandicus): hisB (C3NGY0)
- Saccharolobus solfataricus (strain ATCC 35092 / DSM 1617 / JCM 11322 / P2) (Sulfolobus solfataricus): hisB (O33773)
- Saccharomyces cerevisiae (strain ATCC 204508 / S288c) (Baker's yeast): HIS3 (P06633)
- Saccharophagus degradans (strain 2-40 / ATCC 43961 / DSM 17024): hisB (Q21NH8)
- Saccharopolyspora erythraea (strain ATCC 11635 / DSM 40517 / JCM 4748 / NBRC 13426 / NCIMB 8594 / NRRL 2338): hisB (A4FLN6)
- Salinibacter ruber (strain DSM 13855 / M31): hisB (Q2S2A1)
- Salinispora arenicola (strain CNS-205): hisB (A8LX62)
- Salinispora tropica (strain ATCC BAA-916 / DSM 44818 / JCM 13857 / NBRC 105044 / CNB-440): hisB (A4X9Q4)
- Salmonella paratyphi A (strain ATCC 9150 / SARB42): hisB (Q5PDP5)
- Salmonella typhi: hisB (Q8Z5J8)
- Salmonella typhimurium (strain LT2 / SGSC1412 / ATCC 700720): hisB (P10368)
- Scheffersomyces stipitis (strain ATCC 58785 / CBS 6054 / NBRC 10063 / NRRL Y-11545) (Yeast) (Pichia stipitis): HIS3 (Q9C1D4)
- Schizosaccharomyces pombe (strain 972 / ATCC 24843) (Fission yeast): his5 (P40374)
- Shewanella oneidensis (strain ATCC 700550 / JCM 31522 / CIP 106686 / LMG 19005 / NCIMB 14063 / MR-1): hisB (Q8EFB3)
- Shigella flexneri: hisB (Q83R05)
- Shouchella clausii (strain KSM-K16) (Alkalihalobacillus clausii): hisB (Q5WDH9)
- Sinorhizobium fredii (strain NBRC 101917 / NGR234): hisB (C3MBC5)
- Sinorhizobium medicae (strain WSM419) (Ensifer medicae): hisB (A6UEK7)
- Sodalis glossinidius (strain morsitans): hisB (Q2NTX3)
- Solibacter usitatus (strain Ellin6076): hisB (Q01ZU4)
- Solidesulfovibrio magneticus (strain ATCC 700980 / DSM 13731 / RS-1) (Desulfovibrio magneticus): hisB (C4XSN6)
- Sphingopyxis alaskensis (strain DSM 13593 / LMG 18877 / RB2256) (Sphingomonas alaskensis): hisB (Q1GNC0)
- Spirosoma linguale (strain ATCC 33905 / DSM 74 / LMG 10896 / Claus 1): hisB (D2QPE6)
- Staphylococcus aureus (strain COL): hisB (Q5HCM1)
- Staphylococcus aureus (strain JH1): hisB (A6U561)
- Staphylococcus aureus (strain JH9): hisB (A5IWA3)
- Staphylococcus aureus (strain MRSA252): hisB (Q6GDC8)
- Staphylococcus aureus (strain MSSA476): hisB (Q6G5Z9)
- Staphylococcus aureus (strain MW2): hisB (P64374)
- Staphylococcus aureus (strain Mu3 / ATCC 700698): hisB (A7X766)
- Staphylococcus aureus (strain Mu50 / ATCC 700699): hisB (P64372)
- Staphylococcus aureus (strain N315): hisB (P64373)
- Staphylococcus aureus (strain NCTC 8325 / PS 47): hisB (Q2FUU0)
- Staphylococcus aureus (strain Newman): hisB (A6QKG4)
- Staphylococcus aureus (strain USA300 / TCH1516): hisB (A8Z5H6)
- Staphylococcus aureus (strain USA300): hisB (Q2FDI5)
- Staphylococcus aureus (strain bovine RF122 / ET3-1): hisB (Q2YZ91)
- Staphylococcus carnosus (strain TM300): hisB (B9DQ86)
- Staphylococcus epidermidis (strain ATCC 12228 / FDA PCI 1200): hisB (Q8CQ94)
- Staphylococcus epidermidis (strain ATCC 35984 / DSM 28319 / BCRC 17069 / CCUG 31568 / BM 3577 / RP62A): hisB (Q5HKN9)
- Staphylococcus saprophyticus subsp. saprophyticus (strain ATCC 15305 / DSM 20229 / NCIMB 8711 / NCTC 7292 / S-41): hisB (Q4A046)
- Stenotrophomonas maltophilia (strain K279a): hisB (B2FPM1)
- Stenotrophomonas maltophilia (strain R551-3): hisB (B4STN9)
- Streptococcus gordonii (strain Challis / ATCC 35105 / BCRC 15272 / CH1 / DL1 / V288): hisB (A8AY27)
- Streptococcus mutans serotype c (strain ATCC 700610 / UA159): hisB (Q8DTQ9)
- Streptococcus sanguinis (strain SK36): hisB (A3CNT3)
- Streptococcus thermophilus (strain ATCC BAA-491 / LMD-9): hisB (Q03K79)
- Streptomyces avermitilis (strain ATCC 31267 / DSM 46492 / JCM 5070 / NBRC 14893 / NCIMB 12804 / NRRL 8165 / MA-4680): hisB (Q82AA4)
- Streptomyces coelicolor (strain ATCC BAA-471 / A3(2) / M145): hisB (P16247)
- Streptomyces griseus subsp. griseus (strain JCM 4626 / CBS 651.72 / NBRC 13350 / KCC S-0626 / ISP 5235): hisB (B1W0M1)
- Stutzerimonas stutzeri (strain A1501) (Pseudomonas stutzeri): hisB (A4VRW2)
- Sulfolobus acidocaldarius (strain ATCC 33909 / DSM 639 / JCM 8929 / NBRC 15157 / NCIMB 11770): hisB (Q4J8J1)
- Sulfurimonas denitrificans (strain ATCC 33889 / DSM 1251) (Thiomicrospira denitrificans (strain ATCC 33889 / DSM 1251)): hisB (Q30RM3)
- Sulfurisphaera tokodaii (strain DSM 16993 / JCM 10545 / NBRC 100140 / 7) (Sulfolobus tokodaii): hisB (Q970Z1)
- Sulfurovum sp. (strain NBC37-1): hisB (A6Q9M2)
- Symbiobacterium thermophilum (strain DSM 24528 / JCM 14929 / IAM 14863 / T): hisB (Q67KH7)
- Synechococcus elongatus (strain ATCC 33912 / PCC 7942 / FACHB-805) (Anacystis nidulans R2): hisB (Q31S12)
- Synechococcus sp. (strain ATCC 27144 / PCC 6301 / SAUG 1402/1) (Anacystis nidulans): hisB (Q5N2A1)
- Synechococcus sp. (strain CC9311): hisB (Q0IDH6)
- Synechococcus sp. (strain CC9605): hisB (Q3AN36)
- Synechococcus sp. (strain CC9902): hisB (Q3B0A6)
- Synechococcus sp. (strain JA-2-3B'a(2-13)) (Cyanobacteria bacterium Yellowstone B-Prime): hisB (Q2JNK3)
- Synechococcus sp. (strain JA-3-3Ab) (Cyanobacteria bacterium Yellowstone A-Prime): hisB (Q2JRL0)
- Synechococcus sp. (strain RCC307): hisB (A5GWD4)
- Synechococcus sp. (strain WH7803): hisB (A5GID0)
- Synechocystis sp. (strain ATCC 27184 / PCC 6803 / Kazusa): hisB (P48054)
- Syntrophobacter fumaroxidans (strain DSM 10017 / MPOB): hisB (A0LQG8)
- Syntrophomonas wolfei subsp. wolfei (strain DSM 2245B / Goettingen): hisB (Q0AW39)
- Syntrophotalea carbinolica (strain DSM 2380 / NBRC 103641 / GraBd1) (Pelobacter carbinolicus): hisB (Q3A134)
- Syntrophus aciditrophicus (strain SB): hisB (Q2LVF5)
- Teredinibacter turnerae (strain ATCC 39867 / T7901): hisB (C5BMF2)
- Thermoanaerobacter pseudethanolicus (strain ATCC 33223 / 39E) (Clostridium thermohydrosulfuricum): hisB (B0K736)
- Thermoanaerobacter sp. (strain X514): hisB (B0K626)
- Thermobifida fusca (strain YX): hisB (Q47QS7)
- Thermodesulfovibrio yellowstonii (strain ATCC 51303 / DSM 11347 / YP87): hisB (B5YKN8)
- Thermosynechococcus vestitus (strain NIES-2133 / IAM M-273 / BP-1): hisB (Q8DMI3)
- Thermotoga maritima (strain ATCC 43589 / DSM 3109 / JCM 10099 / NBRC 100826 / MSB8): hisB (Q9X0C9)
- Thermotoga neapolitana (strain ATCC 49049 / DSM 4359 / NBRC 107923 / NS-E): hisB (B9K9S0)
- Thermotoga petrophila (strain ATCC BAA-488 / DSM 13995 / JCM 10881 / RKU-1): hisB (A5INE3)
- Thermotoga sp. (strain RQ2): hisB (B1L870)
- Thermus thermophilus (strain ATCC 27634 / DSM 579 / HB8): hisB (Q5SL64)
- Thermus thermophilus (strain ATCC BAA-163 / DSM 7039 / HB27): hisB (P61661)
- Thioalkalivibrio sulfidiphilus (strain HL-EbGR7): hisB (B8GU29)
- Thiobacillus denitrificans (strain ATCC 25259 / T1): hisB (Q3SEU5)
- Torulaspora delbrueckii (Yeast) (Candida colliculosa): HIS3 (Q6XD66)
- Trichlorobacter lovleyi (strain ATCC BAA-1151 / DSM 17278 / SZ) (Geobacter lovleyi): hisB (B3E4Y5)
- Trichoderma harzianum (Hypocrea lixii): his3 (P34041)
- Trichodesmium erythraeum (strain IMS101): hisB (Q93DQ9)
- Triticum aestivum (Wheat): CAMPLR22A2D_LOCUS4590 (P34048), W5BGD1, W5AWH5
- Verminephrobacter eiseniae (strain EF01-2): hisB (A1WR21)
- Vesicomyosocius okutanii subsp. Calyptogena okutanii (strain HA): hisB (A5CVR1)
- Vibrio cholerae serotype O1 (strain ATCC 39315 / El Tor Inaba N16961): hisB (Q9KSX1)
- Vibrio parahaemolyticus serotype O3:K6 (strain RIMD 2210633): hisB (Q87QK9)
- Vibrio vulnificus (strain CMCP6): hisB (Q8D8Q2)
- Vibrio vulnificus (strain YJ016): hisB (Q7MLS4)
- Williopsis jadinii (Torula yeast) (Cyberlindnera jadinii): HIS3 (O94126)
- Wolinella succinogenes (strain ATCC 29543 / DSM 1740 / CCUG 13145 / JCM 31913 / LMG 7466 / NCTC 11488 / FDC 602W) (Vibrio succinogenes): hisB (Q7M7V2)
- Xanthobacter versatilis: hisB (A7IHP3)
- Xanthomonas campestris pv. campestris (strain 8004): hisB (Q4UU42)
- Xanthomonas campestris pv. campestris (strain ATCC 33913 / DSM 3586 / NCPPB 528 / LMG 568 / P 25): hisB (P58882)
- Xanthomonas campestris pv. campestris (strain B100): hisB (B0RSL6)
- Xanthomonas citri pv. citri (strain 306): hisB (P58881)
- Xanthomonas euvesicatoria pv. vesicatoria (strain 85-10) (Xanthomonas campestris pv. vesicatoria): hisB (Q3BUF5)
- Xanthomonas oryzae pv. oryzae (strain KACC10331 / KXO85): hisB (Q5H0K9)
- Xanthomonas oryzae pv. oryzae (strain MAFF 311018): hisB (Q2P3K1)
- Xanthomonas oryzae pv. oryzae (strain PXO99A): hisB (B2SKN6)
- Xylella fastidiosa (strain 9a5c): hisB (Q9PBC7)
- Xylella fastidiosa (strain M12): hisB (B0U3B1)
- Xylella fastidiosa (strain M23): hisB (B2I5X9)
- Xylella fastidiosa (strain Temecula1 / ATCC 700964): hisB (Q87C31)
- Yersinia pestis: hisB (Q8ZFX7)
- Yersinia pseudotuberculosis serotype I (strain IP32953): hisB (Q66C51)
- Zygosaccharomyces bailii: HIS3 (Q96UK2)
- Zygosaccharomyces rouxii (Yeast) (Saccharomyces rouxii): HIS3 (Q9UVE1)
- Zymomonas mobilis subsp. mobilis (strain ATCC 31821 / ZM4 / CP4): hisB (Q5NMD3)

This is EC 4.2.1.19, imidazoleglycerol-phosphate dehydratase.
Class: Lyases (EC 4.-.-.-) > Carbon-oxygen lyases (EC 4.2.-.-) > Hydro-lyases (EC 4.2.1.-) (part 2 of 2)
